afimoxifene
Danio rerio, Comparative Toxicogenomics Database, MeSH C016601

Afimoxifene results in decreased activity of protein:
- esr1, esr2a, esr2b (PMID 25106122)

Interactions in context:
- afimoxifene inhibits the reaction [[6-fluorotestosterone co-treated with Norgestrel] binds to and results in increased activity of AR protein] (PMID 33049310)
- afimoxifene binds to and results in increased activity of ESR1 protein (PMID 33049310)
- afimoxifene binds to and results in decreased activity of ESR2A protein (PMID 33049310)
- afimoxifene binds to and results in increased activity of THRAA protein (PMID 33049310)
